LHPP (Homo sapiens): relations recorded in HumanCyc
These relations were computed from reaction records, so a cited paper may support only one of the underlying steps.

LHPP catalyses a step that follows the step catalysed by NMNAT1 [PMID 11027696]; NMNAT2 [PMID 656444, 4130389, 6022858, 12359228, 12801912, 14516279 and 4 more]; NMNAT3 [PMID 17402747].
LHPP catalyses a step that precedes the step catalysed by ATP5F1A [PMID 12110673]; ATP5F1B [PMID 12110673]; ATP5F1C [PMID 12110673]; ATP5F1D [PMID 12110673]; ATP5F1E [PMID 12110673]; ATP5MC1 [PMID 12110673]; ATP5MC2 [PMID 12110673]; ATP5MC3 [PMID 12110673]; ATP5ME [PMID 12110673]; ATP5MF [PMID 12110673]; ATP5MG [PMID 12110673]; ATP5PB [PMID 12110673]; ATP5PD [PMID 12110673]; ATP5PF [PMID 12110673]; ATP5PO [PMID 12110673]; ATP6V0A1 [PMID 9572882, 9916796, 10888887, 18157129, 18632794, 19113919]; ATP6V0B [PMID 9572882, 9916796, 10888887, 18157129, 18632794, 19113919]; ATP6V0C [PMID 9572882, 9916796, 10888887, 18157129, 18632794, 19113919]; ATP6V0D1 [PMID 9572882, 9916796, 10888887, 18157129, 18632794, 19113919]; ATP6V0E1 [PMID 9572882, 9916796, 10888887, 18157129, 18632794, 19113919]; ATP6V1A [PMID 9572882, 9916796, 10888887, 18157129, 18632794, 19113919]; ATP6V1B2 [PMID 9572882, 9916796, 10888887, 18157129, 18632794, 19113919]; ATP6V1C1 [PMID 9572882, 9916796, 10888887, 18157129, 18632794, 19113919]; ATP6V1D [PMID 9572882, 9916796, 10888887, 18157129, 18632794, 19113919]; ATP6V1E1 [PMID 9572882, 9916796, 10888887, 18157129, 18632794, 19113919].
LHPP catalyses a step that precedes the step catalysed by ATP6V1F [PMID 9572882, 9916796, 10888887, 18157129, 18632794, 19113919]; ATP6V1G1 [PMID 9572882, 9916796, 10888887, 18157129, 18632794, 19113919]; ATP6V1H [PMID 9572882, 9916796, 10888887, 18157129, 18632794, 19113919]; ATPAF1 [PMID 12110673]; ATPAF2 [PMID 12110673]; CYBB; DUOX1; DUOX2; MT-ATP6 [PMID 12110673]; MT-ATP8 [PMID 12110673]; MTAP [PMID 656444, 3091600, 4130389, 6022858, 6785752, 8687427 and 4 more]; NOX1; NOX3; NOX4; NOX5; PHKA1; PHKA2; PHKB; PHKG1; PHKG2; PNP [PMID 114517, 412851, 656444, 1384322, 2104852, 3029074 and 7 more]; PYGB [PMID 656444, 2667896, 3346228, 4130389, 6022858, 10949035 and 3 more]; PYGL [PMID 656444, 2667896, 4130389, 6022858, 9536091, 10949035 and 3 more]; PYGM [PMID 656444, 2667896, 3466902, 4130389, 6022858, 10949035 and 3 more]; VPS9D1 [PMID 12110673].
LHPP controls consumption of diphosphoric acid.
LHPP controls production of hydrogenphosphate [PMID 656444, 4130389, 6022858, 10542310, 12801912, 16300924 and 2 more]; hydron.